26-oxolanosterol (cpd39575) in ModelSEED biochemistry

formula C30H48O2, charge 0; SMILES C/C(C=O)=C\CC[C@@H](C)[C@H]1CC[C@@]2(C)C3=C(CC[C@]12C)[C@@]1(C)CC[C@H](O)C(C)(C)[C@@H]1CC3; InChIKey YVJWSYCNRKXINY-AZIDVCJLSA-N

Synonyms: (24E)-3beta-hydroxylanosta-8,24-dien-26-al

ChEBI 178024

Formed in:
- O2 + 26-hydroxylanosterol + reduced [NADPH--hemoprotein reductase] <=> 2 H2O + H+ + 26-oxolanosterol + oxidized [NADPH--hemoprotein reductase] (rxn56583)
Consumed in:
- O2 + 26-oxolanosterol + reduced [NADPH--hemoprotein reductase] <=> H2O + 2 H+ + 3beta-hydroxy-lanosta-8, 24-dien-26-oate + oxidized [NADPH--hemoprotein reductase] (rxn56584)